Possible Homo sapiens genes, matched automatically to the figure's text: FHL1, C9, IARS2, KDM5B, CORO1B, TRIM25, PRPS1, PSIP1, PSMC5, LCN2, MMP9, MAVS, POSTN, NAMPT, PSMB6, ELANE, LTF, CTSB, MPO

Caption: Those highlighted with red color are upregulated genes and those with green are downregulated genes. The names of these genes are listed in . (B). Ingenuity pathway analysis depicting the activated transcription factor KDM5B) in AAb+ cases when compared to controls. This leads to the inhibition of FHL1, IARS2, ARL6IP5, PSIP1 and PRPS1.
Paper: Proteomic Analysis of Disease Stratified Human Pancreas Tissue Indicates Unique Signature of Type 1 Diabetes. Tanya C. Burch, et al. PLoS One. 2015;10(8):e0135663. PMC4547762, F4
Pathway figure: Proteomic Analysis of Disease Stratified Human Pancreas Tissue Indicates Unique Signature of Type 1 Diabetes
